A KEGG ortholog group

## Functional classification
* KEGG Orthology (KO) > Brite Hierarchies > Viral protein families > Viral proteins
* Viral proteins > dsDNA viruses > Poxviridae

Name of this ortholog: Poxvirus vascular endothelial growth factor A
KEGG ortholog K22612
Symbol: vVEGFA

## References
* Lyttle DJ et al. Homologs of vascular endothelial growth factor are encoded by the poxvirus orf virus. J Virol 68:84-92 (1994) PMID:8254780
* Wise LM et al. Vascular endothelial growth factor (VEGF)-like protein from orf virus NZ2 binds to VEGFR2 and neuropilin-1. Proc Natl Acad Sci U S A 96:3071-6 (1999) PMID:10077638
